# UDP-N-acetyl-D-mannosaminouronate
KEGG compound C06240
Also called: UDP-N-acetyl-2-amino-2-deoxy-D-mannuronate; UDP-N-acetyl-D-mannosaminuronic acid; UDP-N-acetyl-alpha-D-mannosaminuronate

## Properties
- Formula: C17H25N3O18P2
- Exact mass: 621.0608
- Mol weight: 621.34

## Reactions
- UDP-N-acetyl-D-mannosamine + 2 NAD+ + H2O <=> UDP-N-acetyl-D-mannosaminouronate + 2 NADH + 2 H+ (R03317, EC 1.1.1.336)
- UDP-N-acetyl-D-mannosaminouronate + N-Acetyl-D-glucosaminyldiphosphoundecaprenol <=> N-Acetyl-beta-D-mannosaminuronosyl-(1->4)-N-acetyl-alpha-D-glucosaminyl-diphospho-ditrans,octacis-undecaprenol + UDP (R04477, EC 2.4.1.180)

## Pathways
- O-Antigen nucleotide sugar biosynthesis (map00541)
- Metabolic pathways (map01100)
- Biosynthesis of nucleotide sugars (map01250)

## Modules
- UDP-ManNAcA biosynthesis, UDP-GlcNAc => UDP-ManNAcA (M01014)

## Classification
- Nucleotide sugars [br08020.html] > Monosaccharides vs nucleotides

## Cross-references
- PubChem: 8481
- ChEBI: 70738
- PDB-CCD: SAJ[PDBj]
- J-GLOBAL: J2.414.047D
